Reaction catalysed:
- (S)-2-amino-6-oxohexanoate + AMP + diphosphate + NADP(+) = L-2-aminoadipate + ATP + NADPH + H(+)
Rhea reactions: (S)-2-amino-6-oxohexanoate + AMP + diphosphate + NADP(+) = L-2-aminoadipate + NADPH + ATP + H(+) (RHEA:46936)
Cofactors recorded on its proteins: pantetheine 4'-phosphate (6)
Pathways recorded on its proteins:
- Amino-acid biosynthesis; L-lysine biosynthesis via AAA pathway; L-lysine from L-alpha-aminoadipate (fungal route) (6)

Swiss-Prot proteins (6 in 6 organisms):
- Candida albicans (Yeast): LYS2 (Q12572)
- Candida glabrata (strain ATCC 2001 / BCRC 20586 / JCM 3761 / NBRC 0622 / NRRL Y-65 / CBS 138) (Yeast) (Nakaseomyces glabratus): LYS2 (Q6FMI5)
- Eremothecium gossypii (strain ATCC 10895 / CBS 109.51 / FGSC 9923 / NRRL Y-1056) (Yeast) (Ashbya gossypii): LYS2 (Q75BB3)
- Penicillium chrysogenum (Penicillium notatum): lys2 (O74298)
- Saccharomyces cerevisiae (strain ATCC 204508 / S288c) (Baker's yeast): LYS2 (P07702)
- Schizosaccharomyces pombe (strain 972 / ATCC 24843) (Fission yeast): lys1 (P40976)

This is EC 1.2.1.95, L-2-aminoadipate reductase.
Other names: alpha-aminoadipate reductase
Class: Oxidoreductases (EC 1.-.-.-) > Acting on the aldehyde or oxo group of donors (EC 1.2.-.-) > With NAD(+) or NADP(+) as acceptor (EC 1.2.1.-)
Comments:
- This enzyme, characterized from the yeast Saccharomyces cerevisiae, catalyzes the reduction of L-2-aminoadipate to (S)-2-amino-6-oxohexanoate during L-lysine biosynthesis.
- An adenylation domain activates the substrate at the expense of ATP hydrolysis, and forms L-2-aminoadipate adenylate, which is attached to a peptidyl-carrier protein (PCP) domain.
- Binding of NADPH results in reductive cleavage of the acyl-S-enzyme intermediate, releasing (S)-2-amino-6-oxohexanoate.
- Different from EC 1.2.1.31 which catalyzes a similar transformation in the opposite direction without ATP hydrolysis.
